Drug: Belumosudil mesylate (USAN)
KEGG drug D11816
Also called: Belumosudil mesilate (JAN); Rezurock (TN)

## Properties
Formula: C26H24N6O2. CH4SO3
Exact mass: 548.1842
Mol weight: 548.6134

## Efficacy
Autoimmune disease treatment, Rho-associated kinase inhibitor

## Diseases
Chronic graft-versus-host disease

## Targets
ROCK2

## Pathways of the targets
Chemokine signaling pathway (hsa04062)

## Classification
Anatomical Therapeutic Chemical (ATC) classification > L ANTINEOPLASTIC AND IMMUNOMODULATING AGENTS > L04 IMMUNOSUPPRESSANTS > L04A IMMUNOSUPPRESSANTS > L04AA Selective immunosuppressants > L04AA48 Belumosudil
USP drug classification > Immunological Agents > Immunosuppressants > Immunosupressants, Other > Belumosudil
Therapeutic category of drugs in Japan > 3  Agents affecting metabolism > 39  Other agents affecting metabolism > 399  Miscellaneous > 3999  Others
Target-based classification of drugs > Protein kinases > Serine/threonine kinases > AGC group > ROCK2
New drug approvals in the USA [br08319.html] > New molecular entities and new therapeutic biological products
New drug approvals in Japan [br08318.html] > Drugs with new active ingredients
New drug approvals in the USA, Europe and Japan [br08328.html] > Approval dates by FDA, EMA and PMDA

## Comment
Therapeutic category: 3999
ATC code: L04AA48
Chemical structure group: DG03109
Product (DG03109): D11816<JP/US>

## Cross-references
PubChem: 405226681
